Putative betalain biosynthesis pathway from pitaya fruit
Comparative Transcriptome Analysis Combining SMRT- and Illumina-Based RNA-Seq Identifies Potential Candidate Genes Involved in Betalain Biosynthesis in Pitaya Fruit. Yawei Wu, et al. Int J Mol Sci. 2020 May;21(9):3288. PMC7246777, F6

The putative betalain biosynthesis pathway from pitaya fruit. Note, the genes identified in red words were derived from our pitaya pulp data. The solid line arrows represent the common biosynthetic pathway of betalain, and the dotted line arrows designate reactions of an alternative pathway.
